KDM2B: innate immunity interactions
Curated in InnateDB. Organism: Homo sapiens.

KDM2B interacts with RNF2 (physical association). affinity chromatography technology, PMID 22325352; anti bait coimmunoprecipitation, epithelial cell, prostate gland, PMID 24457600; affinity chromatography technology, PMID 23395003; affinity chromatography technology, PMID 24457600